A drug group

Class
- Antibacterial
- DG01710  beta-Lactam antibiotic
- DG01714  Cephalosporin skeleton group
- DG01488  Cephem
- DG01776  Third-generation cephalosporin

The drug group described above: Cefsulodin
KEGG drug group DG00572

Members
- D07653  Cefsulodin (INN)
- D02005  Cefsulodin sodium (JP18/USAN)

Comment
- ATC code: J01DD03
